PLA2G4A: innate immunity interactions
Curated in InnateDB. Organism: Homo sapiens.

ALOX12 physically associates with PLA2G4A (physical association). anti bait coimmunoprecipitation, platelet, PMID 15474031
ANXA5 physically associates with PLA2G4A (physical association). anti bait coimmunoprecipitation, platelet, PMID 10704651
CASP3 cleaves PLA2G4A (cleavage reaction; CASP3 as enzyme, PLA2G4A as enzyme target). enzymatic study, PMID 9875225
CASP7 cleaves PLA2G4A (cleavage reaction; CASP7 as enzyme, PLA2G4A as enzyme target). enzymatic study, PMID 9875225
CASP8 cleaves PLA2G4A (cleavage reaction; CASP8 as enzyme, PLA2G4A as enzyme target). enzymatic study, PMID 9875225
CREB1 physically associates with PLA2G4A promoter (physical association). chromatin immunoprecipitation assay, fibroblast, amnion, PMID 20203101
EP300 physically associates with PLA2G4A promoter (physical association). chromatin immunoprecipitation assay, smooth muscle cell, tracheal smooth muscle, PMID 21268080
JUN physically associates with PLA2G4A promoter (physical association). chromatin immunoprecipitation assay, smooth muscle cell, tracheal smooth muscle, PMID 21268080
NR3C1 physically associates with PLA2G4A promoter (physical association). chromatin immunoprecipitation assay, fibroblast, amnion, PMID 20203101; chromatin immunoprecipitation assay, fibroblast, amnion, PMID 17901074
PLA2G4A forms a complex with CYBB, NCF2, NCF1 (complex assembly). anti bait coimmunoprecipitation, neutrophil, PMID 12913107
PLA2G4A forms a complex with ITGA2::ITGB3 (complex assembly; ITGA2 DNA). pull down, PMID 18840708
PLA2G4A forms a complex with ITGAV::ITGB3 (complex assembly). surface plasmon resonance, PMID 18635536
PLA2G4A physically associate with VIM (physical association). anti bait coimmunoprecipitation, platelet, peripheral blood, PMID 18840708
PLA2G4A physically associates with ACTB (physical association). anti bait coimmunoprecipitation, platelet, peripheral blood, PMID 18948217
PLA2G4A physically associates with ACTG1 (physical association). anti bait coimmunoprecipitation, platelet, peripheral blood, PMID 18948217
PLA2G4A physically associates with ANXA1 (physical association). anti bait coimmunoprecipitation, endothelial cell, umbilical vein, PMID 17873281
PLA2G4A physically associates with ITGB3 (physical association). anti bait coimmunoprecipitation, platelet, peripheral blood, PMID 18840708
PLA2G4A physically associates with KAT5 (physical association). anti tag coimmunoprecipitation, fibroblast, kidney, PMID 11416127
PLA2G4A physically associates with KAT5 (physical association). two hybrid, PMID 11416127
PLA2G4A physically associates with MYBL2 (physical association). anti bait coimmunoprecipitation, macrophage, PMID 14769798
PLA2G4A physically associates with MYBL2 (physical association). anti tag coimmunoprecipitation, epithelial cell, embryonic kidney cell line, PMID 14769798
PLA2G4A physically associates with NCF1 (physical association). anti bait coimmunoprecipitation, neutrophil, PMID 12913107
PLA2G4A physically associates with NCF2 (physical association). anti bait coimmunoprecipitation, neutrophil, PMID 12913107
PLA2G4A physically associates with NOS2 (physical association). anti bait coimmunoprecipitation, epithelial cell, embryonic kidney cell line, PMID 18029351
PLA2G4A physically associates with PRKCA (physical association). anti bait coimmunoprecipitation, monocyte, peripheral blood, PMID 16963226
PLA2G4A physically associates with PTGS2 (physical association). anti bait coimmunoprecipitation, epithelial cell, embryonic kidney cell line, PMID 18029351
PLA2G4A physically associates with S100A10 (physical association). anti bait coimmunoprecipitation, epithelial cell, cervical cancer cell line, PMID 12163506
PRKCA phosphorylates PLA2G4A (phosphorylation reaction; PRKCA as enzyme, PLA2G4A as enzyme target). in-gel kinase assay, PMID 16963226
SRC physically associates with PLA2G4A (physical association). anti bait coimmunoprecipitation, astrocyte, brain, PMID 20379791